Organism: Homo sapiens
Source: PhosphoSitePlus regulatory sites

Modified sites with a known effect (4):
- S308 phosphorylation: FGSKRKRsSSEDDDL | function: molecular association, regulation | process: chromatin organization, altered; transcription, induced | other binding: DNA (disrupted); RNA (disrupted) | PMID 29907651
- S310 phosphorylation: SKRKRSSsEDDDLDV | function: molecular association, regulation | process: chromatin organization, altered; transcription, induced | other binding: DNA (disrupted); RNA (disrupted) | PMID 29907651
- S428 phosphorylation: WEAKEDNsEGEEILE | function: molecular association, regulation | process: chromatin organization, altered; transcription, induced | other binding: DNA (disrupted); RNA (disrupted) | PMID 29907651
- S1349 phosphorylation: QVNYNDGsQEDRDWQ | domain DUF1087 | function: molecular association, regulation; intracellular localization | other binding: DNA (effect not reported) | note: required for efficient repair of double strand DNA breaks | PMID 21219611

Protein: CHD4 (chromodomain helicase DNA binding protein 4)
Protein type: DNA-binding; EC 3.6.4.12; Helicase
UniProt: Q14839
